A KEGG ortholog group

## Pathways
- Two-component system (map02020)

## Functional classification
- KEGG Orthology (KO) > Brite Hierarchies > Protein families: genetic information processing > Transcription factors
- Transcription factors > Prokaryotic type > Helix-turn-helix > LysR family

This ortholog is LysR family transcriptional regulator, virulence genes transcriptional regulator.
KEGG ortholog K19624
Symbol: phcA

## Cross-references
- COG: COG0583

## References
- Clough SJ et al. A two-component system in Ralstonia (Pseudomonas) solanacearum modulates production of PhcA-regulated virulence factors in response to 3-hydroxypalmitic acid methyl ester. J Bacteriol 179:3639-48 (1997) PMID:9171411
- Genin S and Denny TP. Pathogenomics of the Ralstonia solanacearum species complex. Annu Rev Phytopathol 50:67-89 (2012) doi:10.1146/annurev-phyto-081211-173000
